# popeye domain-containing protein 3
KEGG ortholog K26207
Symbol: POPDC3

Pathways:
* cAMP signaling pathway (map04024)
* Adrenergic signaling in cardiomyocytes (map04261)

Diseases:
* Limb-girdle muscular dystrophy (H00593)

Genes in model organisms:
* Homo sapiens (human): POPDC3
* Mus musculus (house mouse): Popdc3
* Rattus norvegicus (rat): Popdc3
* Danio rerio (zebrafish): popdc3

Cross-references:
* GO: 0030552

References:
* Andree B et al. Isolation and characterization of the novel popeye gene family expressed in skeletal muscle and heart. Dev Biol 223:371-82 (2000) PMID:10882522
